Organism: Arabidopsis thaliana

Receptors in cell-cell communication lists:
- AT2G23950: listed by PlantPhoneDB; from literature
- CLV2 (Receptor-like protein CLAVATA2): listed by PlantPhoneDB; from literature
- CRN (Inactive leucine-rich repeat receptor-like protein kinase CORYNE): listed by PlantPhoneDB; from literature

Ligand: CLE8
Protein name: CLAVATA3/ESR (CLE)-related protein 8